A KEGG ortholog group

[Pathways]
- MicroRNAs in cancer (map05206)

[Functional classification]
- KEGG Orthology (KO) > Brite Hierarchies > Protein families: signaling and cellular processes > Exosome
- KEGG Orthology (KO) > Brite Hierarchies > RNA family > Non-coding RNAs
- Exosome > Exosomal RNA > Exosomal RNA of haemopoietic cells
- Non-coding RNAs > Small non-coding RNA > Micro RNA

The ortholog described above: microRNA 199
KEGG ortholog K17118
Symbol: MIR199

[Genes in model organisms]
- Homo sapiens (human): MIR199A1, MIR199A2, MIR199B
- Mus musculus (house mouse): Mir199a-1, Mir199a-2
- Rattus norvegicus (rat): Mir199a2
- Danio rerio (zebrafish): mir199-3a, mir199-1a, mir199-2a

[References]
- Akhtar N and Haqqi TM. MicroRNA-199a* regulates the expression of cyclooxygenase-2 in human chondrocytes. Ann Rheum Dis 71:1073-80 (2012) doi:10.1136/annrheumdis-2011-200519
